6-(4-hydroxy-3-(trifluoromethyl)phenyl)-1-naphthol
Rattus norvegicus, Comparative Toxicogenomics Database, MeSH C569669

6-(4-hydroxy-3-(trifluoromethyl)phenyl)-1-naphthol results in decreased activity of protein:
- Hsd17b2 (PMID 21972996)
